A glycan

[Properties]
- Mass: 342.3
- Composition: (Gal)1 (Glc)1

Name of this glycan: Lactose
KEGG glycan G10504
Also called: (Gal)1 (Glc)1

[Comment]
- Same as: C00243 D00046
